(R)-4-hydroxymandelonitrile (cpd32915) in ModelSEED biochemistry

formula C8H7NO2, charge 0, mass 149.149; SMILES N#C[C@H](O)c1ccc(O)cc1; InChIKey HOOOPXDSCKBLFG-QMMMGPOBSA-N

MetaCyc CPD-14590

Formed in:
- O2 + 4-Hydroxybenzyl cyanide + Reduced flavin <=> H2O + H+ + Flavin + (R)-4-hydroxymandelonitrile (rxn42412)
- O2 + (E)-4-Hydroxyphenylacetaldehyde-oxime + Reduced flavin <=> 2 H2O + H+ + Flavin + (R)-4-hydroxymandelonitrile (rxn42701)
- (S)-4-Hydroxymandelonitrile <=> (R)-4-hydroxymandelonitrile (rxn45656, EC 5.1.2.-)
Consumed in:
- UDP-glucose + (R)-4-hydroxymandelonitrile <=> UDP + H+ + Taxiphyllin (rxn43840, EC 2.4.1.178)